MNXR120291: apidicin synthetase

Reaction: an apicidin-[acp] (MNXM148025) = (3S,6S,9S,12R)-3-butan-2-yl-6-[(1-methoxy-3-indolyl)methyl]-9-(6-oxooctyl)-1,4,7,10-tetrazabicyclo[10.4.0]hexadecane-2,5,8,11-tetrone (MNXM148944) + a soluble [acyl-carrier protein] (MNXM740695)
Mass and charge balanced.
Compounds:
- an apicidin-[acp] (MNXM148025; metacycM:CPD-17982), C48H74N8O14PS*2, charge -1, SMILES [*]N[C@@H](COP(=O)([O-])OCC(C)(C)[C@@H](O)C(=O)NCCC(=O)NCCSC(=O)[C@H](CCCCCC(=O)CC)NC(=O)[C@H]1CCCCN1C(=O)[C@H](NC(=O)[C@H](N)CC1=CN(OC)C2=CC=CC=C12)C(C)CC)C([*])=O
- (3S,6S,9S,12R)-3-butan-2-yl-6-[(1-methoxy-3-indolyl)methyl]-9-(6-oxooctyl)-1,4,7,10-tetrazabicyclo[10.4.0]hexadecane-2,5,8,11-tetrone (MNXM148944; chebi:125423), C34H49N5O6, charge 0, SMILES CCC(=O)CCCCC[C@@H]1NC(=O)[C@H]2CCCCN2C(=O)[C@H](C(C)CC)NC(=O)[C@H](CC2=CN(OC)C3=CC=CC=C23)NC1=O
- a soluble [acyl-carrier protein] (MNXM740695; metacycM:ACP), C14H25N3O8PS*2, charge -1, SMILES [*]N[C@@H](COP(=O)([O-])OCC(C)(C)[C@@H](O)C(=O)NCCC(=O)NCCS)C([*])=O
EC numbers: 6.3.2

The same reaction in each source database:
- MetaCyc RXN-16684 (apidicin synthetase): an apicidin-[acp] => apicidin + a soluble [acyl-carrier protein]
